RFPL1 (Homo sapiens): relations recorded in Comparative Toxicogenomics Database

RFPL1 is affected by all-trans-retinoic acid [PMID 23724009]; bis(2-ethylhexyl) phthalate [PMID 31163220]; calcitriol [PMID 21592394]; lead(0) [PMID 28903495]; propanal [PMID 26079696]; testosterone [PMID 21592394].